Regulon: sigI regulon
Species: Bacillus subtilis 168
Database: SubtiWiki
Description: RNA polymerase sigma factor SigI
Regulator gene: RNA polymerase sigma factor (heat stress responsive)
Function: control of a class of heat shock genes
Locus: BSU_13450

Activated targets (17):
Operon mreBH-ykpC
  - mreBH (BSU_14470), cell shape-determining protein: sigma factor
  - ykpC (BSU_14460), unknown: sigma factor
- fabI (BSU_11720), enoyl-acyl carrier protein reductase: sigma factor
Operon sigI-rsgI
  - sigI (BSU_13450), RNA polymerase sigma factor SigI: sigma factor
  - rsgI (BSU_13460), anti-sigma factor: sigma factor
Operon dhbA-dhbC-dhbE-dhbB-dhbF-ybdZ
  - dhbA (BSU_32000), 2,3-dihydro-2,3-dihydroxybenzoate dehydrogenase: sigma factor
  - dhbC (BSU_31990), isochorismate synthase: sigma factor
  - dhbE (BSU_31980), 2,3-dihydroxybenzoate-AMP ligase (enterobactin synthetase component E): sigma factor
  - dhbB (BSU_31970), isochorismatase: sigma factor
  - dhbF (BSU_31960), unknown: sigma factor
  - ybdZ (BSU_31959), unknown: sigma factor
- bcrC (BSU_36530), undecaprenyl pyrophosphate phosphatase: sigma factor
- gsiB (BSU_04400), general stress protein: sigma factor
Operon ykuN-ykuO-ykuP
  - ykuN (BSU_14150), flavodoxin: sigma factor
  - ykuO (BSU_14160), unknown: sigma factor
  - ykuP (BSU_14170), flavodoxin: sigma factor
- lytE (BSU_09420), cell wall hydrolase (major autolysin),endopeptidase-type autolysin: sigma factor
